Automatic matches of the figure's words to Homo sapiens gene names (unchecked): PAM, LRIT1, SHCBP1, CHIT1, PTPRF, SERPINA3, ACTG1, ACTG2, FHL5, ACOT7, ACTBL2, POTEKP, POTEM

Caption: A schematic representation of the anthocyanin biosynthetic pathway emphasizing the anthocyanins, proanthocyanidins and flavonols found in blueberry. Enzyme abbreviations: PAL, phenylalanine ammonia lyase; C4H, cinnamate 4-hydroxylase; 4CL, 4-coumarate CoA ligase; CHS, chalcone synthase; CHI, chalcone isomerase; F3H, flavonoid 3-hydroxylase; F3′H, flavonoid 3′-hydroxylase; F3′5′H, flavonoid 3′,5′-hydroxylase; DFR, dihydroflavonol 4-reductase; LDOX, leucoanthocyanidin dioxygenase; FLS, flavonol synthase; LAR, leucoanthocyanidin reductase; ANR, anthocyanidin reductase; UFGT, UDP-glucose flavonoid 3-O-glucosyl transferase; OMT, O-methyltransferase; ACT, anthocyanin acyltransferase
Paper: De novo sequencing and analysis of the cranberry fruit transcriptome to identify putative genes involved in flavonoid biosynthesis, transport and regulation. Haiyue Sun, et al. BMC Genomics. 2015;16(1):652. PMC4556307, F5
Pathway figure: A schematic representation of the anthocyanin biosynthetic pathway emphasizing the anthocyanins, proanthocyanidins and flavonols found in blueberry
